Pathway figure: Gene Expression Model for the Preferential Galactose Uptake in Yeast Cells
Paper: Global parameter estimation methods for stochastic biochemical systems. Suresh Kumar Poovathingal, et al. BMC Bioinformatics. 2010;11:414-414. PMC2928803, Figure 3
Possible Homo sapiens genes, matched automatically to the figure's text: GAL, PC, KY

Caption: Gene Expression Model for the Preferential Galactose Uptake in Yeast Cells. (A) Genetic construct of the transcriptional control of the yeast-enhanced green florescent protein expression in the galactose utilization pathway of yeast. (B) The complete gene expression pathway includes (fast) reversible transformations among different promoter configurations and subsequent irreversible RNA and protein synthesis pathways. The reduced model assumes pseudo-equilibrium among the promoter configurations, and thus only describes dynamics of processes in the dashed boxes.
